Reaction: dCMP + 5,10-Methylenetetrahydrofolate <-> Dihydrofolate + 5-Methyldeoxycytidine 5'-phosphate (SABIO-RK)

Lactobacillus casei: thymidylate synthase (EC 2.1.1.45), thyA (P00469). Source: Mutation of asparagine 229 to aspartate in thymidylate synthase converts the enzyme to a deoxycytidylate methylase (PMID 1606134).
  - dCMP + 5,10-Methylenetetrahydrofolate => Dihydrofolate + 5-Methyldeoxycytidine 5'-phosphate; kcat/Km(dCMP) 3000 M^-1 s^-1, concentration(dCMP) 0 to 0.000594 M, kcat 0.45 s^-1, Km(dCMP) 0.00015 M, concentration(5,10-Methylenetetrahydrofolate) 0.00034 M
  - 5,10-Methylenetetrahydrofolate + dCMP => Dihydrofolate + 5-Methyldeoxycytidine 5'-phosphate; kcat 0.45 s^-1, Km(5,10-Methylenetetrahydrofolate) 0.00017 M, concentration(5,10-Methylenetetrahydrofolate) 0 to 0.00034 M, concentration(dCMP) 0.0004 M, kcat/Km(5,10-Methylenetetrahydrofolate) 2600 M^-1 s^-1
  - 5,10-Methylenetetrahydrofolate + dCMP => Dihydrofolate + 5-Methyldeoxycytidine 5'-phosphate; inhibited by dUMP; rate law Inhibition; recombinant; pH 7.4, 20 °C; concentration(5,10-Methylenetetrahydrofolate) 0.000345 M, concentration(dCMP) 0.0002 M, Ki(dUMP) 1e-05 M
Lactobacillus casei: thymidylate synthase (EC 2.1.1.45), thyA (P00469). Source: A novel dCMP methylase by engineering thymidylate synthase (PMID 9398324).
  - dCMP + 5,10-Methylenetetrahydrofolate => Dihydrofolate + 5-Methyldeoxycytidine 5'-phosphate; cofactor Mg2+; concentration(dCMP) 0.0002 M, concentration(Enzyme) 3e-06 M, Km(dCMP) 1.2e-05 M, kcat/Km(dCMP) 2.2e+05 M^-1 s^-1, kcat 2.54 s^-1, concentration(Mg2+) 0.025 M
  - 5,10-Methylenetetrahydrofolate + dCMP => 5-Methyldeoxycytidine 5'-phosphate + Dihydrofolate; cofactor Mg2+; concentration(5,10-Methylenetetrahydrofolate) 0.0002 M, concentration(Enzyme) 3e-06 M, kcat/Km(5,10-Methylenetetrahydrofolate) 8e+04 M^-1 s^-1, Km(5,10-Methylenetetrahydrofolate) 3.1e-05 M, kcat 2.54 s^-1, concentration(Mg2+) 0.025 M
  - dCMP + 5,10-Methylenetetrahydrofolate => 5-Methyldeoxycytidine 5'-phosphate + Dihydrofolate; cofactor Mg2+; kcat/Km(dCMP) 2.9e+05 M^-1 s^-1, concentration(Mg2+) 0.025 M, Km(dCMP) 6e-06 M, concentration(Enzyme) 3e-06 M, concentration(dCMP) 0.0002 M, kcat 1.76 s^-1
  - dCMP + 5,10-Methylenetetrahydrofolate => 5-Methyldeoxycytidine 5'-phosphate + Dihydrofolate; cofactor Mg2+; concentration(Enzyme) 3e-06 M, kcat 1.76 s^-1, concentration(5,10-Methylenetetrahydrofolate) 0.0002 M, concentration(Mg2+) 0.025 M, Km(5,10-Methylenetetrahydrofolate) 2.9e-05 M, kcat/Km(5,10-Methylenetetrahydrofolate) 6e+04 M^-1 s^-1
  - 5,10-Methylenetetrahydrofolate + dCMP => Dihydrofolate + 5-Methyldeoxycytidine 5'-phosphate; cofactor Mg2+; Km(dCMP) 1.3e-05 M, concentration(Enzyme) 3e-06 M, kcat 1.93 s^-1, concentration(dCMP) 0.0002 M, kcat/Km(dCMP) 1.5e+05 M^-1 s^-1, concentration(Mg2+) 0.025 M
  - 5,10-Methylenetetrahydrofolate + dCMP => 5-Methyldeoxycytidine 5'-phosphate + Dihydrofolate; cofactor Mg2+; concentration(Enzyme) 3e-06 M, kcat 1.93 s^-1, concentration(5,10-Methylenetetrahydrofolate) 0.0002 M, kcat/Km(5,10-Methylenetetrahydrofolate) 1.5e+05 M^-1 s^-1, Km(5,10-Methylenetetrahydrofolate) 1.3e-05 M, concentration(Mg2+) 0.025 M
  - dCMP + 5,10-Methylenetetrahydrofolate => Dihydrofolate + 5-Methyldeoxycytidine 5'-phosphate; cofactor Mg2+; concentration(Mg2+) 0.025 M, concentration(dCMP) 0.0002 M, Km(dCMP) 8e-06 M, kcat/Km(dCMP) 4e+04 M^-1 s^-1, concentration(Enzyme) 3e-06 M, kcat 0.33 s^-1
  - dCMP + 5,10-Methylenetetrahydrofolate => Dihydrofolate + 5-Methyldeoxycytidine 5'-phosphate; cofactor Mg2+; Km(5,10-Methylenetetrahydrofolate) 9.7e-05 M, concentration(Enzyme) 3e-06 M, kcat 0.33 s^-1, concentration(Mg2+) 0.025 M, concentration(5,10-Methylenetetrahydrofolate) 0.0004 M, kcat/Km(5,10-Methylenetetrahydrofolate) 3000 M^-1 s^-1